Pla2g5 (MGI:MGI:101899)
Organism: Mus musculus
Type: Gene Ontology causal activity model

Annotated activities:
- Pla2g5 acts causally upstream of or within regulation of macrophage activation [PMID 24910243]
- Pla2g5 acts causally upstream of or within negative regulation of inflammatory response [PMID 24910243]
- Pla2g5 acts causally upstream of or within low-density lipoprotein particle remodeling [PMID 24910243]
Other statements:
- Pla2g5 (located in cell surface) [PMID 8943302]